Endothelium-derived relaxing factors of small resistance arteries in normotensive and hypertensive conditions
Endothelium-derived Relaxing Factors of Small Resistance Arteries in Hypertension. Kyu-Tae Kang. Toxicol Res. 2014 Sep;30(3):141-148. PMC4206740, F1

Endothelium-derived relaxing factors of small resistance arteries in normotensive and hypertensive conditions. EC: endothelial cells, SMC: smooth muscle cells. (A) Small resistance arteries induce vasorelaxation via multiple vasorelaxing pathways including NOS, COX, and EDHF pathways in the normotensive condition. COX in endothelial cells produces PGI2. PGI2 can cross the membrane of endothelial cells, and binds IP receptor on the plasma membrane of smooth muscle cells, which induces the activation of the adenylyl cyclase (AC)/cyclic adenosine monophosphate (cAMP)/protein kinase A (PKA) signal transduction pathway. Activated PKA phosphorylates target proteins, resulting in vasorelaxation. NOS3 produces NO in response to several stimuli such as shear stress, hypoxia, and vasoactive neurotransmitters. NO activates soluble guanylyl cyclase (sGC) in smooth muscle cells. Activated sGC catalyzes the conversion of guanosine triphosphate (GTP) to cyclic guanosine monophosphate (cGMP). cGMP directly and indirectly modulates numerous targets, including protein kinases such as protein kinase G (PKG), resulting in vasorelaxation. Intercellular K+ ion, EETs, hydrogen peroxide (H2O2), and gap junctions, proposed candidates of EDHF, induce various K+ channels activation by complex mechanisms to facilitate hyperpolarization of the underlying smooth muscle cells, which results in vasorelaxation. (B) The NOS-dependent component becomes the primary EDRF pathway in small arteries in the hypertensive condition, in which NOS utilizes both NOS-derived NO/cGMP and NOS-dependent H2O2 to promote vasorelaxation, while other EDRFs are diminished.
